Disease: Diabetic retinopathy
KEGG disease H01457
Category: Endocrine and metabolic disease; Nervous system disease

Diabetic retinopathy (DR), one of the most common vascular complication of diabetes, is the leading cause of visual deficits and blindness around the world. The development of DR is divided into two stages: in the early stages, also called as nonproliferative stage, it is asymptomatic because the signs are not visible to the eye. however, some defects including microaneurysms, intraretinal hemorrhaging, narrowing or blocked retinal blood vessels can be seen by detection; in the second stage, known as proliferative diabetic retinopathy, where neovascularization appears at the back of the eye and extend into the vitreous of the eye, and these new blood vessels are fragile. If they leak blood, the bleeding causes shrinkage of the retina, leading to retinal detachment, and ultimately to blindness. It has been reported that vascular endothelial growth factor A, angiotensin-converting enzyme, paraoxonase, erythropoietin are associated with DR development and progression.

## Genes
- VEGFA (vascular endothelial growth factor A)
- EPO (erythropoietin)
- ACE (angiotensin I converting enzyme)
- PON1 (paraoxonase 1)

## Pathways
- AGE-RAGE signaling pathway in diabetic complications (hsa04933)
- HIF-1 signaling pathway (hsa04066)
- Renin-angiotensin system (hsa04614)

## Drugs
- Aflibercept
- Ranibizumab

## Parent group
- Microvascular complications of diabetes

## Classification
- Human diseases in ICD-11 classification > 09 Diseases of the visual system > Disorders of the eyeball posterior segment > Disorders of the retina > 9B71  Retinopathy

## Cross-references
- ICD-11: 9B71.0
- MeSH: D003930
- OMIM: 603933 612623 612624 612633

## References
- Hampton BM et al. Update on genetics and diabetic retinopathy. Clin Ophthalmol 9:2175-93 (2015) doi:10.2147/OPTH.S94508
- Dedania VS and Bakri SJ. Novel pharmacotherapies in diabetic retinopathy. Middle East Afr J Ophthalmol 22:164-73 (2015) PMID:25949073 [description, drug]
- Awata T et al. A common polymorphism in the 5'-untranslated region of the VEGF gene is associated with diabetic retinopathy in type 2 diabetes. Diabetes 51:1635-9 (2002) PMID:11978667 [VEGFA]
- Tong Z et al. Promoter polymorphism of the erythropoietin gene in severe diabetic eye and kidney complications. Proc Natl Acad Sci U S A 105:6998-7003 (2008) PMID:18458324 [EPO]
- Marre M et al. Contribution of genetic polymorphism in the renin-angiotensin system to the development of renal complications in insulin-dependent diabetes: Genetique de la Nephropathie Diabetique (GENEDIAB) study group. J Clin Invest 99:1585-95 (1997) PMID:9120002 [ACE]
- Kao YL et al. A variant of paraoxonase (PON1) gene is associated with diabetic retinopathy in IDDM. J Clin Endocrinol Metab 83:2589-92 (1998) PMID:9661650 [PON1]
